Organism: Homo sapiens
Category: Metabolic

## Summary
Metabolites of Fenoprofen are predicted with biotransformer.

## Proteins
Cytochrome P450 1A2 (CYP1A2, P05177)

## Compounds and other labels in the diagram
Fenoprofen; Liver

## References
PMID 35536252

Pathway: Fenoprofen Predicted Metabolism Pathway new (PW176172)